N(7)-methylguanine-tRNA biosynthesis in Pectobacterium atrosepticum (strain SCRI 1043 / ATCC BAA-672) (Erwinia carotovora subsp. atroseptica)

Class: tRNA modification

Member: tRNA (guanine-N(7)-)-methyltransferase, gene trmB (ECA0977), UniProt Q6D8J7, EC 2.1.1.33
  guanosine(46) in tRNA + S-adenosyl-L-methionine = N(7)-methylguanosine(46) in tRNA + S-adenosyl-L-homocysteine [RHEA:42708]
  Evidence for the pathway: by sequence model
